Hippo-Yap/COX2 signaling pathway
Regulation of lipid droplets accumulation by the Hippo–YAP/COX2 signaling pathway in neomycin-induced ototoxicity. Wenli Hao, et al. Cell Death Discov. 2026;12(NA). PMC13201534, F8

Under normal conditions, Yap enters the cell nucleus and binds to TEAD to promote the transcription and translation of COX2. COX2 plays a crucial role in lipid metabolism and helps maintain normal cell functions. When stimulated by neomycin, the Hippo signaling pathway is activated, leading to the phosphorylation and subsequent degradation of Yap in the cytoplasm. As a result, the transcription and translation of COX2 are reduced, leading to lipid metabolism disorders, abnormal accumulation of lipid droplets, and ultimately, cell death

Candidate Homo sapiens genes, from OCR of the figure and alias matching: MST1
